Relations of Homo sapiens MVD in HumanCyc, through Pathway Commons
These relations were computed from reaction records, so a cited paper may support only one of the underlying steps.

MVD catalyses a step that precedes the step catalysed by DHDDS [PMID 7374371, 8626466, 12591616, 14652022, 18823933, 21295282 and 3 more]; NUS1 [PMID 7374371, 8626466, 12591616, 14652022, 18823933, 21295282 and 3 more]; PDSS1 [PMID 8626466, 16262699, 18823933]; PDSS2 [PMID 8626466, 16262699, 18823933].